Tribulus extract
Mus musculus, Comparative Toxicogenomics Database, MeSH C000713868

Tribulus extract results in decreased expression of protein:
- Mff, Mfn1, Mfn2, Opa1, Prkn (PMID 36214339)

Tribulus extract results in increased expression of protein:
- Fis1 (PMID 36214339)

Interactions in context:
- [Tribulus extract co-treated with Fructose] results in decreased expression of DNM1L protein modified form (PMID 36214339)
- Fructose inhibits the reaction [Tribulus extract results in decreased expression of MFN1 protein] (PMID 36214339)
- [Tribulus extract co-treated with Fructose] results in decreased expression of PINK1 protein (PMID 36214339)

Effects on cell and tissue processes:
- Fructose promotes the reaction [Tribulus extract results in decreased mitochondrial electron transport, NADH to ubiquinone], in Neural Stem Cells, Cell Line, Tumor (PMID 36214339)
- Tribulus extract results in decreased mitochondrial electron transport, NADH to ubiquinone, in Neural Stem Cells, Cell Line, Tumor (PMID 36214339)
- Fructose inhibits the reaction [Tribulus extract results in decreased mitochondrial electron transport, succinate to ubiquinone], in Neural Stem Cells, Cell Line, Tumor (PMID 36214339)
- Tribulus extract results in decreased mitochondrial electron transport, succinate to ubiquinone, in Neural Stem Cells, Cell Line, Tumor (PMID 36214339)
- Tribulus extract results in decreased mitochondrial electron transport, ubiquinol to cytochrome c, in Neural Stem Cells, Cell Line, Tumor (PMID 36214339)
- Fructose inhibits the reaction [Tribulus extract results in increased negative regulation of cell migration], in Neural Stem Cells, Cell Line, Tumor (PMID 36214339)
- Tribulus extract results in increased negative regulation of cell migration, in Neural Stem Cells, Cell Line, Tumor (PMID 36214339)
- Tribulus extract results in increased negative regulation of cellular metabolic process, in Neural Stem Cells, Cell Line, Tumor (PMID 36214339)
- Fructose inhibits the reaction [Tribulus extract results in increased negative regulation of mitochondrial membrane potential], in Neural Stem Cells, Cell Line, Tumor (PMID 36214339)
- Tribulus extract results in increased negative regulation of mitochondrial membrane potential, in Neural Stem Cells, Cell Line, Tumor (PMID 36214339)
- Fructose inhibits the reaction [Tribulus extract results in increased negative regulation of oxidative phosphorylation], in Neural Stem Cells, Cell Line, Tumor (PMID 36214339)
- Tribulus extract results in increased negative regulation of oxidative phosphorylation, in Neural Stem Cells, Cell Line, Tumor (PMID 36214339)
- [Tribulus extract co-treated with Fructose] results in increased positive regulation of cellular metabolic process, in Neural Stem Cells, Cell Line, Tumor (PMID 36214339)
